Relations of Homo sapiens MEIS3P1 in Comparative Toxicogenomics Database, through Pathway Commons

MEIS3P1 is affected by 17beta-estradiol [PMID 19167446]; aflatoxin B1 [PMID 27153756]; all-trans-retinoic acid [PMID 21934132]; benzo[a]pyrene [PMID 27901495]; benzo[a]pyrene diol epoxide I [PMID 20018196]; coumestrol [PMID 19167446]; sunitinib [PMID 31533062]; trichostatin A [PMID 24935251]; valproic acid [PMID 24935251, 29154799].